uracil (Homo sapiens): relations recorded in HumanCyc
The pairs below are inferred automatically from reactions and complexes. Any citations are for those, not for the pair itself.

uracil is produced from diphosphoric acid; uridine 5'-monophosphate(2-).
uracil is used to produce pseudouridine 5'-phosphate(2-).
uracil reacts with D-ribofuranose 5-phosphate(2-).